Pathway: FAD biosynthesis
Organism: Caenorhabditis elegans

Class: Cofactor biosynthesis

Sub-pathway: FAD from FMN
Step 1 of 1: Probable FAD synthase, gene flad-1, UniProt Q22017, EC 2.7.7.2
  FMN + ATP + H(+) = FAD + diphosphate [RHEA:17237]
  Cofactors: Mg(2+)
